# INCA1
Organism: Homo sapiens
Identifier: Q0VD86
Protein name: Protein INCA1

Regulation collected from pathway and interaction resources:
- CDK2 (Cyclin-dependent kinase 2) acts on INCA1 [ELM, HPRD, PhosphoSite, iPTMnet; PMID 15159402]
- Phosphorylation at Ser23 by CDK2 [HPRD, PhosphoSite, SIGNOR; PMID 15159402]; CCNA2 [HPRD, PhosphoSite, SIGNOR; PMID 15159402]
- Phosphorylation at Thr182 by CDK2 [HPRD, PhosphoSite]
- Phosphorylation at Ser191 by CDK2 [HPRD, PhosphoSite, SIGNOR; PMID 15159402]; CCNA2 [HPRD, PhosphoSite, SIGNOR; PMID 15159402]
- Binding partners, no direction known: CABP5 [HuRI, IntAct; PMID 25416956, 29892012, 31515488, 32296183]; CCNA1 [HPRD, Lit-BM-17; PMID 15159402]; CDKN2D [HuRI, IntAct; PMID 25416956, 31515488, 32296183]; COL8A1 [HuRI, IntAct; PMID 25416956, 31515488, 32296183]; DMRT3 [HuRI, IntAct; PMID 25416956, 32296183]; NEK6 [HuRI, IntAct; PMID 25416956, 29892012]; OSGIN1 [HuRI, IntAct; PMID 25416956, 32296183]; RAMAC [HuRI, IntAct; PMID 25416956, 32296183]; SPG21 [HuRI, IntAct; PMID 25416956, 32296183]; STK16 [HuRI, IntAct; PMID 25416956, 32296183]; UBXN2B [HuRI, IntAct; PMID 25416956, 32296183]

Intercellular roles and location: intracellular